anterior gradient protein 3
KEGG ortholog K20357
Symbol: AGR3

Functional classification
* KEGG Orthology (KO) > Brite Hierarchies > Protein families: genetic information processing > Membrane trafficking
* Membrane trafficking > Endoplasmic reticulum (ER) - Golgi transport > Forward pathways > PDI family proteins

Genes in model organisms
* Homo sapiens (human): AGR3
* Mus musculus (house mouse): Agr3
* Rattus norvegicus (rat): Agr3
* Danio rerio (zebrafish): agr1

Cross-references
* GO: 0002162

References
* Bonser LR et al. The Endoplasmic Reticulum Resident Protein AGR3. Required for Regulation of Ciliary Beat Frequency in the Airway. Am J Respir Cell Mol Biol 53:536-43 (2015) doi:10.1165/rcmb.2014-0318OC
